Relations of Homo sapiens MIR6827 in Comparative Toxicogenomics Database, through Pathway Commons

MIR6827 is affected by chromium(6+) [PMID 35101437].